Organism: Mus musculus
Source: CORUM 5.0

Subunits:
1. Kpna2
2. Kpnb1

Complex: Kpna2-Kpnb1 complex